Curated chemical-gene interactions, Comparative Toxicogenomics Database
Organism: Gallus gallus

The compound results in increased expression of mRNA:
- HMOX1 (PMID 11592956)

Effects on cell and tissue processes:
- Acetylcysteine inhibits the reaction [[decamethrin affects urea metabolic process] which results in increased abundance of the compound], in Serum (PMID 35055458)
- [decamethrin affects urea metabolic process] which results in increased abundance of the compound, in Serum (PMID 35055458)

Compound: Urea (MeSH D014508)
